Noa1 (MGI:MGI:1914306)
GO-CAM causal activity model. Organism: Mus musculus.

Other statements:
- Noa1 (located in mitochondrial inner membrane) [direct assay: PMID 16380119]
- Noa1 (located in mitochondrion) [high throughput direct assay: PMID 18614015]